Caption: Zonisamide inhibits the sustained high-frequency repetitive firing of action potentials dependent on Na+ and reduces the opening of T-type calcium channels, leading to the release of DA (dopamine) and 5-HT (serotonin). This excites nerve cells and stimulates the mesolimbic pathway, inducing and exacerbating psychiatric symptoms such as hallucinations, delusions/agitation, etc
Paper: Two Cases of Psychiatric Symptoms Associated with Zonisamide Antiepileptic Treatment. Cun-Bo Wu, et al. Clin Psychopharmacol Neurosci. 2026 Feb 28;24(1). PMC12854117, F3
Pathway figure: Zonisamide inhibits the sustained high-frequency repetitive firing of action potentials dependent on Na+ and reduces the opening of T-type calcium channels, leading to the release of DA (dopamine) and 5-HT (serotonin)
